Curated model of A. baumannii ATCC 19606 (BioModels MODEL2406250008): Fatty acid biosynthesis (nonadecanoic acid
Organism: Acinetobacter baumannii ATCC 19606 = CIP 70.34 = JCM 6841
1 reaction and 8 genes.

reaction | equation | compartment | EC | gene rule | PMID
R180: synthesis of nonadecanoyl-[acyl-carrier protein] | Propanoyl-[acyl-carrier protein] + 8 Malonyl-[acyl-carrier protein] + 16 NADPH -> 16 NADP+ + Nonadecanoyl-[acyl-carrier protein] + 8 CO2 + 8 Acyl-carrier protein | cytoplasm | 1.1.1.100, 1.3.1.9, 2.3.1.41, 2.3.1.180, 4.2.1.- | PROKKA_03462 and PROKKA_00604 and (PROKKA_03267 or PROKKA_02588 or PROKKA_02772 or PROKKA_00377) and PROKKA_00091 and PROKKA_02657 | -

Genes: PROKKA_03462, PROKKA_00604, PROKKA_03267, PROKKA_02588, PROKKA_02772, PROKKA_00377, PROKKA_00091, PROKKA_02657